Vinyl bromide
KEGG compound C19184

Properties
Formula: C2H3Br
Exact mass: 105.9418
Mol weight: 106.95

Cross-references
CAS: 593-60-2
PubChem: 124489856
ChEBI: 51311
